A biochemical reaction

## Equation
Arachidonate + Oxygen <=> 15(S)-HPETE

## Compounds
Oxygen (C00007, O2)
Arachidonate (C00219, C20H32O2)
15(S)-HPETE (C05966, C20H32O4)

## Substrate-product pairs
Arachidonate / 15(S)-HPETE (RC00561)

## Pathways
Arachidonic acid metabolism (map00590)
Metabolic pathways (map01100)

This reaction is arachidonate:oxygen 15-oxidoreductase.
KEGG reaction R01593

## Enzymes
arachidonate 15-lipoxygenase (EC 1.13.11.33)

## Orthologs
arachidonate 15-lipoxygenase (ALOX15, K00460): human ALOX15
arachidonate 15-lipoxygenase (second type) / 8-lipoxygenase (S-type) (ALOX15B, K08022): human ALOX15B
arachidonate 15-lipoxygenase (loxA, K19246)

## Cross-references
RHEA: 16872
